Rtn2 (MGI:MGI:107612)
Organism: Mus musculus
Type: Gene Ontology causal activity model

Annotated activities:
- Rtn2 has no recorded molecular function [no data found: GO_REF:0000015]
- Rtn2 acts causally upstream of or within intracellular protein transmembrane transport [mutant phenotype: PMID 19720795]
- Rtn2 acts causally upstream of or within regulation of D-glucose import across plasma membrane [mutant phenotype: PMID 19720795]
Other statements:
- Rtn2 (located in T-tubule (part of skeletal musculature)) [direct assay: PMID 19720795]
- Rtn2 (located in terminal cisterna (part of skeletal musculature)) [direct assay: PMID 19720795]